One subsystem of iCstr1115FB23 (BioModels MODEL2304270002), a genome-scale metabolic model of Corynebacterium striatum: 197 reactions and 208 genes (part 1 of 2).

reaction | equation | compartment | EC | gene rule | PMID
Acetylglutamate kinase | N-Acetyl-L-glutamate + ATP → N-Acetyl-L-glutamyl 5-phosphate + ADP | default | 2.7.2.8 | argB [I6I72_13445] | -
N-acetyl-g-glutamyl-phosphate reductase | N-Acetyl-L-glutamate 5-semialdehyde + NADP+ + Phosphate ⇌ N-Acetyl-L-glutamyl 5-phosphate + H+ + NADPH | default | 1.2.1.38 | argC [I6I72_13435] | -
Acetylornithine deacetylase | N2-Acetyl-L-ornithine + H2O → Acetate + Ornithine | default | 3.5.1.14, 3.5.1.16 | I6I72_RS10770 [I6I72_10770] or I6I72_RS03145 [I6I72_03145] or I6I72_RS04085 [I6I72_04085] | -
Succinyl-CoA:acetate CoA transferase | Acetate + Succinyl-CoA ⇌ Acetyl-CoA + Succinate | default | 2.8.3.18 | I6I72_RS09645 [I6I72_09645] | -
Acetyl-CoA C-acetyltransferase | 2 Acetyl-CoA ⇌ Acetoacetyl-CoA + CoA | default | 2.3.1.9 | I6I72_RS07995 [I6I72_07995] or I6I72_RS02460 [I6I72_02460] or I6I72_RS03815 [I6I72_03815] | -
3-hydroxyacyl-CoA dehydrogenase (acetoacetyl-CoA) | Acetoacetyl-CoA + H+ + NADH ⇌ (S)-3-Hydroxybutanoyl-CoA + NAD+ | default | 1.1.1.35 | I6I72_RS07985 [I6I72_07985] or I6I72_RS02425 [I6I72_02425] | -
3-hydroxyacyl-CoA dehydratase (3-hydroxybutanoyl-CoA) | (S)-3-Hydroxybutanoyl-CoA ⇌ Crotonoyl-CoA + H2O | default | 4.2.1.150, 4.2.1.17, 4.2.1.55 | I6I72_RS08000 [I6I72_08000] or I6I72_RS02450 [I6I72_02450] | -
3-hydroxyacyl-CoA dehydrogenase (acetoacetyl-CoA) | (S)-3-Hydroxybutanoyl-CoA + NAD+ → Acetoacetyl-CoA + H+ + NADH | default | 1.1.1.35 | I6I72_RS07985 [I6I72_07985] or I6I72_RS02425 [I6I72_02425] | -
Acetyl-CoA carboxylase | Acetyl-CoA + ATP + Bicarbonate → ADP + H+ + Malonyl CoA + Phosphate | default | 6.4.1.2 | I6I72_RS04030 [I6I72_04030] or I6I72_RS03790 [I6I72_03790] | -
Citrate synthase | Acetyl-CoA + H2O + Oxaloacetate → Citrate + CoA + H+ | default | 2.3.3.1, 2.3.3.16, 2.3.3.3 | I6I72_RS03005 [I6I72_03005] | -
2-isopropylmalate synthase | 3-Methyl-2-oxobutanoate + Acetyl-CoA + H2O → 3-Carboxy-3-hydroxy-4-methylpentanoate + CoA + H+ | default | 2.3.3.13 | leuA [I6I72_06205] | -
2-isopropylmalate hydratase | 2-Isopropylmaleate + H2O ⇌ 3-Carboxy-3-hydroxy-4-methylpentanoate | default | 4.2.1.33 | leuD [I6I72_00945] and leuC [I6I72_00950] | -
Serine O-acetyltransferase | Acetyl-CoA + L-Serine ⇌ O-Acetyl-L-serine + CoA | default | 2.3.1.30 | epsC [I6I72_09715] | -
Cysteine synthase | O-Acetyl-L-serine + Hydrogen sulfide → Acetate + L-Cysteine | default | 2.5.1.47, 2.5.1.65 | cysK [I6I72_09720] | -
O-succinylhomoserine lyase (L-cysteine) | L-Cysteine + O-Succinyl-L-homoserine → L-Cystathionine + H+ + Succinate | default | 2.5.1.48 | I6I72_RS10250 [I6I72_10250] | -
Cystathionine b-lyase | L-Cystathionine + H2O → L-Homocysteine + Ammonium + Pyruvate | default | 4.4.1.8 | I6I72_RS10825 [I6I72_10825] | -
Homocysteine S-methyltransferase | S-Adenosyl-L-methionine + L-Homocysteine → S-Adenosyl-L-homocysteine + H+ + L-Methionine | default | 2.1.1.10 | rsmH [I6I72_11625] or mmuM [I6I72_03810] | -
Methionine adenosyltransferase | ATP + H2O + L-Methionine → S-Adenosyl-L-methionine + Phosphate + Diphosphate | default | 2.5.1.6 | metK [I6I72_07745] or metK [I6I72_00800] | -
Oxygen Independent coproporphyrinogen-III oxidase | 2 S-Adenosyl-L-methionine + Coproporphyrinogen III → 2 CO2 + 2 5'-Deoxyadenosine + 2 L-Methionine + Protoporphyrinogen IX | default | 1.3.98.3, 1.3.99.22 | hemW [I6I72_10930] | -
Uroporphyrinogen methyltransferase | 2 S-Adenosyl-L-methionine + Uroporphyrinogen III → 2 S-Adenosyl-L-homocysteine + Dihydrosirohydrochlorin + H+ | default | 2.1.1.107 | cobA [I6I72_03460] | -
Sirohydrochlorin dehydrogenase (NAD) | Dihydrosirohydrochlorin + NAD+ → 2 H+ + NADH + Sirohydrochlorin | default | 1.3.1.76 | cobA [I6I72_03460] | -
Sirohydrochlorin ferrochelatase | Fe2+ + Sirohydrochlorin → 2 H+ + Siroheme C42H36FeN4O16 | default | 4.99.1.4 | cobA [I6I72_03460] or I6I72_RS03470 [I6I72_03470] | -
Methionine synthase | 5-Methyltetrahydrofolate + L-Homocysteine → L-Methionine + 5,6,7,8-Tetrahydrofolate | default | 2.1.1.13 | metE [I6I72_07120] | -
Phosphoribosylaminoimidazolecarboxamide formyltransferase | 10-Formyltetrahydrofolate + 5-Amino-1-(5-Phospho-D-ribosyl)imidazole-4-carboxamide ⇌ 5-Formamido-1-(5-phospho-D-ribosyl)imidazole-4-carboxamide + 5,6,7,8-Tetrahydrofolate | default | 2.1.2.3 | purH [I6I72_02780] | -
IMP cyclohydrolase | H2O + IMP ⇌ 5-Formamido-1-(5-phospho-D-ribosyl)imidazole-4-carboxamide | default | 2.1.2.3, 3.5.4.10 | purH [I6I72_02780] | -
Phosphoribosylglycinamide formyltransferase | 10-Formyltetrahydrofolate + N1-(5-Phospho-D-ribosyl)glycinamide ⇌ N2-Formyl-N1-(5-phospho-D-ribosyl)glycinamide + H+ + 5,6,7,8-Tetrahydrofolate | default | 2.1.2.2 | purT [I6I72_09030] or purN [I6I72_02785] | -
Glycine hydroxymethyltransferase, reversible | L-Serine + 5,6,7,8-Tetrahydrofolate ⇌ Glycine + H2O + 5,10-Methylenetetrahydrofolate | default | 2.1.2.1 | glyA [I6I72_02175] | -
Glycine Cleavage System | Glycine + NAD+ + 5,6,7,8-Tetrahydrofolate → CO2 + 5,10-Methylenetetrahydrofolate + NADH + Ammonium | default | 1.4.4.2, 1.8.1.4, 2.1.2.10 | gcvH [I6I72_11455] or gcvT [I6I72_11460] or gcvP [I6I72_11465] or (gcvH [I6I72_11455] and gcvP [I6I72_11465]) | -
Glycine cleavage system, cytosol | CO2 + 5,10-Methylenetetrahydrofolate + NADH + Ammonium → Glycine + NAD+ + 5,6,7,8-Tetrahydrofolate | default | 1.4.4.2, 1.8.1.4, 2.1.2.10 | gcvT [I6I72_11460] | -
Phosphoribosylglycinamide synthase | ATP + Glycine + 5-Phospho-beta-D-ribosylamine ⇌ ADP + N1-(5-Phospho-D-ribosyl)glycinamide + H+ + Phosphate | default | 6.3.4.13 | purD [I6I72_09500] | -
GAR transformylase-T | ATP + Formate + N1-(5-Phospho-D-ribosyl)glycinamide → ADP + N2-Formyl-N1-(5-phospho-D-ribosyl)glycinamide + H+ + Phosphate | default | 2.1.2.- | purT [I6I72_09030] | -
3-methyl-2-oxobutanoate hydroxymethyltransferase | 3-Methyl-2-oxobutanoate + H2O + 5,10-Methylenetetrahydrofolate → 2-Dehydropantoate + 5,6,7,8-Tetrahydrofolate | default | 2.1.2.11 | panB [I6I72_10555] | -
2-dehydropantoate 2-reductase | 2-Dehydropantoate + H+ + NADPH → NADP+ + (R)-Pantoate | default | 1.1.1.169 | I6I72_RS09290 [I6I72_09290] | -
Pantothenate synthase | Beta-Alanine + ATP + (R)-Pantoate → AMP + H+ + (R)-Pantothenate + Diphosphate | default | 6.3.2.1 | panC [I6I72_10550] or I6I72_RS09285 [I6I72_09285] | -
5 methyltetrahydropteroyltriglutamate homocysteine S methyltransferase | L-Homocysteine + 5 Methyltetrahydropteroyltri L glutamate C25H36N8O12 → Tetrahydropteroyltri L glutamate C24H34N8O12 + L-Methionine | default | 2.1.1.14 | metE [I6I72_07120] | -
2-aceto-2-hydroxybutanoate synthase | 2-Oxobutanoate + H+ + Pyruvate → (S)-2-Aceto-2-hydroxybutanoate + CO2 | default | 2.2.1.6 | ilvN [I6I72_01160] or I6I72_RS01165 [I6I72_01165] or I6I72_RS03535 [I6I72_03535] | -
Acetolactate synthase | H+ + 2 Pyruvate → (S)-2-Acetolactate + CO2 | default | 2.2.1.6 | I6I72_RS03535 [I6I72_03535] or (ilvN [I6I72_01160] and I6I72_RS01165 [I6I72_01165]) | -
Acetolactate decarboxylase | (S)-2-Acetolactate + H+ → R Acetoin + CO2 | default | 4.1.1.5 | budA [I6I72_03910] | -
1-deoxy-D-xylulose 5-phosphate synthase | Glyceraldehyde 3-phosphate + H+ + Pyruvate → CO2 + 1-deoxy-D-xylulose 5-phosphate | default | 2.2.1.7 | dxs [I6I72_12920] | -
1-deoxy-D-xylulose reductoisomerase | 1-deoxy-D-xylulose 5-phosphate + H+ + NADPH → 2-C-methyl-D-erythritol 4-phosphate + NADP+ | default | 1.1.1.267 | dxr [I6I72_12225] | -
2-C-methyl-D-erythritol 4-phosphate cytidylyltransferase | 2-C-methyl-D-erythritol 4-phosphate + CTP + H+ → 4-(cytidine 5'-diphospho)-2-C-methyl-D-erythritol + Diphosphate | default | 2.7.7.60 | ispD [I6I72_09380] | -
4-(cytidine 5'-diphospho)-2-C-methyl-D-erythritol kinase | 4-(cytidine 5'-diphospho)-2-C-methyl-D-erythritol + ATP → 2-phospho-4-(cytidine 5'-diphospho)-2-C-methyl-D-erythritol + ADP + H+ | default | 2.7.1.148 | I6I72_RS02550 [I6I72_02550] | -
2-C-methyl-D-erythritol 2,4-cyclodiphosphate synthase | 2-phospho-4-(cytidine 5'-diphospho)-2-C-methyl-D-erythritol → 2-C-methyl-D-erythritol 2,4-cyclodiphosphate + CMP | default | 4.6.1.12 | ispF [I6I72_09385] | -
L-lactate dehydrogenase | L-Lactate + NAD+ ⇌ H+ + NADH + Pyruvate | default | 1.1.1.27 | I6I72_RS08375 [I6I72_08375] or I6I72_RS13455 [I6I72_13455] | -
Pyruvate dehydrogenase | CoA + NAD+ + Pyruvate → Acetyl-CoA + CO2 + NADH | default | 1.2.1.51, 1.2.4.1, 1.8.1.4, 2.3.1.12 | (aceE [I6I72_11195] and sucB [I6I72_11475]) or (aceE [I6I72_11195] and sucB [I6I72_11475] and lpdA [I6I72_05605]) | -
Valine-pyruvate aminotransferase | 3-Methyl-2-oxobutanoate + L-Alanine ⇌ Pyruvate + L-Valine | default | 2.6.1.66 | pdxR [I6I72_04260] | -
Valine transaminase | 2-Oxoglutarate + L-Valine ⇌ 3-Methyl-2-oxobutanoate + L-Glutamate | default | 2.6.1.42, 2.6.1.6 | I6I72_RS11490 [I6I72_11490] | -
Acetylornithine transaminase | N2-Acetyl-L-ornithine + 2-Oxoglutarate ⇌ N-Acetyl-L-glutamate 5-semialdehyde + L-Glutamate | default | 2.6.1.11 | I6I72_RS13450 [I6I72_13450] | -
Aspartate transaminase | 2-Oxoglutarate + L-Aspartate ⇌ L-Glutamate + Oxaloacetate | default | 2.6.1.1 | I6I72_RS08750 [I6I72_08750] | -
Glutamate 5-kinase | ATP + L-Glutamate → ADP + L-Glutamate 5-phosphate | default | 2.7.2.11 | proB [I6I72_10640] | -
Glutamate-5-semialdehyde dehydrogenase | L-Glutamate 5-phosphate + H+ + NADPH → L-Glutamate 5-semialdehyde + NADP+ + Phosphate | default | 1.2.1.41 | I6I72_RS10680 [I6I72_10680] | -
L-glutamate 5-semialdehyde dehydratase (spontaneous) | L-Glutamate 5-semialdehyde → 1-Pyrroline-5-carboxylate + H2O + H+ | default | - | none (spontaneous) | -
Pyrroline-5-carboxylate reductase | 1-Pyrroline-5-carboxylate + 2 H+ + NADPH → NADP+ + L-Proline | default | 1.5.1.2 | proC [I6I72_05320] | -
Proline dehydrogenase | FAD + L-Proline → 1-Pyrroline-5-carboxylate + FADH2 + 3 H+ | default | 1.5.-.-, 1.5.99.8 | I6I72_RS08875 [I6I72_08875] | -
Pyrroline-5-carboxylate reductase(nadh) | 1-Pyrroline-5-carboxylate + 2 H+ + NADH → NAD+ + L-Proline | default | 1.5.1.2, 1.5.99.8 | proC [I6I72_05320] | -
Glutamyl-tRNA synthetase | ATP + L-Glutamate + TRNA (Glu) → AMP + L-Glutamyl-tRNA(Glu) + Diphosphate | default | 6.1.1.17, 6.1.1.24 | gltX [I6I72_00995] or gluQRS [I6I72_06305] | -
Glutamyl-tRNA reductase | L-Glutamyl-tRNA(Glu) + H+ + NADPH → L-Glutamate 1-semialdehyde + NADP+ + TRNA (Glu) | default | 1.2.1.70 | I6I72_RS05295 [I6I72_05295] | -
Glutamate-1-semialdehyde aminotransferase | L-Glutamate 1-semialdehyde ⇌ 5-Amino-4-oxopentanoate | default | 5.4.3.8 | hemL [I6I72_05225] | -
Porphobilinogen synthase | 2 5-Amino-4-oxopentanoate → 2 H2O + H+ + Porphobilinogen | default | 4.2.1.24 | hemB [I6I72_05280] | -
Hydroxymethylbilane synthase | H2O + 4 Porphobilinogen → Hydroxymethylbilane + 4 Ammonium | default | 2.5.1.61, 4.3.1.8 | hemC [I6I72_05290] | -
Uroporphyrinogen-III synthase | Hydroxymethylbilane → H2O + Uroporphyrinogen III | default | 4.2.1.75 | I6I72_RS05285 [I6I72_05285] | -
Uroporphyrinogen decarboxylase (uroporphyrinogen III) | 4 H+ + Uroporphyrinogen III → 4 CO2 + Coproporphyrinogen III | default | 4.1.1.37 | hemE [I6I72_05265] | -
Coproporphyrinogen oxidase (O2 required) | Coproporphyrinogen III + 2 H+ + O2 → 2 CO2 + 2 H2O + Protoporphyrinogen IX | default | 1.3.3.3 | hemW [I6I72_10930] | -
Histidinol-phosphate transaminase | L-Glutamate + 3-(Imidazol-4-yl)-2-oxopropyl phosphate → 2-Oxoglutarate + L-Histidinol phosphate | default | 2.6.1.9 | I6I72_RS11865 [I6I72_11865] or hisC [I6I72_06465] | -
Isoleucine transaminase | 2-Oxoglutarate + L-Isoleucine ⇌ (S)-3-Methyl-2-oxopentanoate + L-Glutamate | default | 2.6.1.42 | I6I72_RS11490 [I6I72_11490] | -
Leucine transaminase | 2-Oxoglutarate + L-Leucine ⇌ 4-Methyl-2-oxopentanoate + L-Glutamate | default | 2.6.1.42, 2.6.1.6, 2.6.1.67 | I6I72_RS11490 [I6I72_11490] | -
Leucine transaminase (irreversible) | 4-Methyl-2-oxopentanoate + L-Glutamate → 2-Oxoglutarate + L-Leucine | default | 2.6.1.42, 2.6.1.6, 2.6.1.67 | - | -
Phenylalanine transaminase | 2-Oxoglutarate + L-Phenylalanine ⇌ L-Glutamate + Phenylpyruvate | default | 2.6.1.1, 2.6.1.5, 2.6.1.57, 2.6.1.9 | I6I72_RS08750 [I6I72_08750] or pdxR [I6I72_04260] | -
Phosphoserine transaminase | 3-Phosphohydroxypyruvate + L-Glutamate → 2-Oxoglutarate + O-Phospho-L-serine | default | 2.6.1.52 | serC [I6I72_03010] | -
2-succinyl-5-enolpyruvyl-6-hydroxy-3-cyclohexene-1-carboxylate synthase | 2-Oxoglutarate + H+ + Isochorismate → 2-succinyl-5-enolpyruvyl-6-hydroxy-3-cyclohexene-1-carboxylate + CO2 | default | 2.2.1.9 | menD [I6I72_05105] | -
2-succinyl-6-hydroxy-2,4-cyclohexadiene 1-carboxylate synthase | 2-succinyl-5-enolpyruvyl-6-hydroxy-3-cyclohexene-1-carboxylate → 2-Succinyl-6-hydroxy-2,4-cyclohexadiene-1-carboxylate + Pyruvate | default | 4.2.99.20 | menD [I6I72_05105] | -
O-succinylbenzoate-CoA synthase | 2-Succinyl-6-hydroxy-2,4-cyclohexadiene-1-carboxylate → H2O + O-Succinylbenzoate | default | 4.2.1.113 | - | -
O-succinylbenzoate-CoA ligase | ATP + CoA + O-Succinylbenzoate → AMP + Diphosphate + O-Succinylbenzoyl-CoA | default | 6.2.1.26 | I6I72_RS05120 [I6I72_05120] and menE [I6I72_05165] | -
Tyrosine transaminase | 2-Oxoglutarate + L-Tyrosine ⇌ 3-(4-Hydroxyphenyl)pyruvate + L-Glutamate | default | 2.6.1.1, 2.6.1.5, 2.6.1.57, 2.6.1.9 | I6I72_RS08750 [I6I72_08750] or pdxR [I6I72_04260] | -
Phosphoserine phosphatase (L-serine) | H2O + O-Phospho-L-serine → Phosphate + L-Serine | default | 3.1.3.3 | I6I72_RS00585 [I6I72_00585] or (I6I72_RS07045 [I6I72_07045] and I6I72_RS05305 [I6I72_05305] and serB [I6I72_09855]) | -
L-serine deaminase | L-Serine → Ammonium + Pyruvate | default | 4.3.1.15, 4.3.1.17, 4.3.1.19 | I6I72_RS12660 [I6I72_12660] or I6I72_RS13135 [I6I72_13135] | -
Tryptophan synthase (indoleglycerol phosphate) | C'-(3-Indolyl)-glycerol 3-phosphate + L-Serine → Glyceraldehyde 3-phosphate + H2O + L-Tryptophan | default | 4.2.1.20 | trpB [I6I72_07400] or (trpA [I6I72_07395] and trpB [I6I72_07400]) | -
Glyceraldehyde-3-phosphate dehydrogenase | Glyceraldehyde 3-phosphate + NAD+ + Phosphate ⇌ 3-Phospho-D-glyceroyl phosphate + H+ + NADH | default | 1.2.1.12, 1.2.1.59 | gap [I6I72_00725] or I6I72_RS02365 [I6I72_02365] | -
Phosphoglycerate kinase | 3-Phospho-D-glycerate + ATP ⇌ 3-Phospho-D-glyceroyl phosphate + ADP | default | 2.7.2.3 | I6I72_RS00720 [I6I72_00720] | -
Transaldolase | Glyceraldehyde 3-phosphate + Sedoheptulose 7-phosphate ⇌ D-Erythrose 4-phosphate + D-Fructose 6-phosphate | default | 2.2.1.2 | tal [I6I72_00690] | -
3-deoxy-D-arabino-heptulosonate 7-phosphate synthetase | D-Erythrose 4-phosphate + H2O + Phosphoenolpyruvate → 2-Dehydro-3-deoxy-D-arabino-heptonate 7-phosphate + Phosphate | default | 2.5.1.54 | I6I72_RS11580 [I6I72_11580] | -
3-dehydroquinate synthase | 2-Dehydro-3-deoxy-D-arabino-heptonate 7-phosphate → 3-Dehydroquinate + Phosphate | default | 4.2.3.4 | aroB [I6I72_13255] | -
3-dehydroquinate dehydratase, irreversible | 3-Dehydroquinate → 3-Dehydroshikimate + H2O | default | 4.2.1.10 | clpB [I6I72_08970] or aroQ [I6I72_13260] | -
Shikimate dehydrogenase | 3-Dehydroshikimate + H+ + NADPH ⇌ NADP+ + Shikimate | default | 1.1.1.25, 1.1.1.282 | I6I72_RS13235 [I6I72_13235] | -
Shikimate kinase | ATP + Shikimate → ADP + H+ + Shikimate 5-phosphate | default | 2.7.1.71 | I6I72_RS13250 [I6I72_13250] | -
3-phosphoshikimate 1-carboxyvinyltransferase | Phosphoenolpyruvate + Shikimate 5-phosphate ⇌ 5-O-(1-Carboxyvinyl)-3-phosphoshikimate + Phosphate | default | 2.5.1.19 | aroA [I6I72_03375] | -
Chorismate synthase | 5-O-(1-Carboxyvinyl)-3-phosphoshikimate → Chorismate + Phosphate | default | 4.2.3.5 | aroC [I6I72_13245] | -
Anthranilate synthase | Chorismate + L-Glutamine → Anthranilate + L-Glutamate + H+ + Pyruvate | default | 4.1.3.27 | I6I72_RS07415 [I6I72_07415] or (trpD [I6I72_07410] and I6I72_RS07420 [I6I72_07420]) or (I6I72_RS07415 [I6I72_07415] and I6I72_RS07420 [I6I72_07420]) | -
Anthranilate phosphoribosyltransferase | Anthranilate + 5-Phospho-alpha-D-ribose 1-diphosphate → Diphosphate + N-(5-Phospho-D-ribosyl)anthranilate | default | 2.4.2.18 | trpD [I6I72_07410] or I6I72_RS07415 [I6I72_07415] | -
Phosphoribosylanthranilate isomerase (irreversible) | N-(5-Phospho-D-ribosyl)anthranilate → 1-(2-Carboxyphenylamino)-1-deoxy-D-ribulose 5-phosphate | default | 5.3.1.24 | trpCF [I6I72_07405] or priA [I6I72_11890] | -
Indole-3-glycerol-phosphate synthase | 1-(2-Carboxyphenylamino)-1-deoxy-D-ribulose 5-phosphate + H+ → C'-(3-Indolyl)-glycerol 3-phosphate + CO2 + H2O | default | 4.1.1.48 | trpCF [I6I72_07405] or I6I72_RS07415 [I6I72_07415] or I6I72_RS11915 [I6I72_11915] | -
Tryptophan synthase (indoleglycerol phosphate) | C'-(3-Indolyl)-glycerol 3-phosphate → Glyceraldehyde 3-phosphate + Indole | default | 4.1.2.8, 4.2.1.20 | trpB [I6I72_07400] or (trpA [I6I72_07395] and trpB [I6I72_07400]) | -
Transketolase | D-Erythrose 4-phosphate + D-Xylulose 5-phosphate ⇌ D-Fructose 6-phosphate + Glyceraldehyde 3-phosphate | default | 2.2.1.1 | tkt [I6I72_00685] | -
Mannose-6-phosphate isomerase | D-Mannose 6-phosphate ⇌ D-Fructose 6-phosphate | default | 5.3.1.8 | manA [I6I72_03450] | -
Triose-phosphate isomerase | Dihydroxyacetone phosphate ⇌ Glyceraldehyde 3-phosphate | default | 5.3.1.1 | tpiA [I6I72_00715] | -
Tryptophan synthase (indole) | Indole + L-Serine → H2O + L-Tryptophan | default | 4.2.1.122, 4.2.1.20 | trpB [I6I72_07400] or (trpA [I6I72_07395] and trpB [I6I72_07400]) | -

Subsystem: Biosynthesis of secondary metabolites